A biochemical reaction

[Equation]
tRNA containing 2-thiouridine + Glycine + Folinic acid + Reduced acceptor <=> tRNA containing 5-carboxymethylaminomethyl-2-thiouridine + Tetrahydrofolate + Acceptor + H2O

[Compounds]
- H2O (C00001, H2O)
- Acceptor (C00028)
- Reduced acceptor (C00030)
- Glycine (C00037, C2H5NO2)
- Tetrahydrofolate (C00101, C19H23N7O6)
- Folinic acid (C03479, C20H23N7O7)
- tRNA containing 2-thiouridine (C17322, C9H13N2O8PS(C5H8O6PR)n(C5H8O6PR)n)
- tRNA containing 5-carboxymethylaminomethyl-2-thiouridine (C17323, C12H18N3O10PS(C5H8O6PR)n(C5H8O6PR)n)

[Substrate-product pairs]
- Glycine / tRNA containing 5-carboxymethylaminomethyl-2-thiouridine (RC00053)
- tRNA containing 2-thiouridine / tRNA containing 5-carboxymethylaminomethyl-2-thiouridine (RC00209)
- Tetrahydrofolate / Folinic acid (RC00870)

This reaction is tRNA uridine 5-carboxymethylaminomethyl modification.
KEGG reaction R08701

[Orthologs]
- tRNA uridine 5-carboxymethylaminomethyl modification enzyme (gidA, mnmG, K03495): human MTO1; budding yeast MTO1; Arabidopsis AT2G13440; E. coli mnmG
- tRNA modification GTPase (mnmE, trmE, K03650): human GTPBP3; budding yeast MSS1; Arabidopsis AT1G78010; E. coli mnmE

[Comment]
- multi-step reaction
- unclear reaction

[References]
- Yim L et al. Further insights into the tRNA modification process controlled by proteins MnmE and GidA of Escherichia coli. Nucleic Acids Res 34:5892-905 (2006) PMID:17062623
